# Cytochrome c oxidase subunit 3 (COX3, Q0275, UniProt P00420); also called Cytochrome c oxidase polypeptide III

Organism: Saccharomyces cerevisiae S288C
EC: 7.1.1.9
Location: Mitochondrion inner membrane; Multi-pass membrane protein
General function: Involved in cytochrome-c oxidase activity
Specific function: Subunits I, II and III form the functional core of the enzyme complex

## Metabolites
hydron

## Gene Ontology
Component: membrane; cell part
Function: oxidoreductase activity; heme-copper terminal oxidase activity; cytochrome-c oxidase activity; catalytic activity
Process: cellular metabolic process; generation of precursor metabolites and energy; electron transport chain; respiratory electron transport chain; mitochondrial electron transport, cytochrome c to oxygen; metabolic process

## References
PMID 6248512, PMID 3549452, PMID 9872396, PMID 7851399